HAND2 (heart and neural crest derivatives expressed 2)
Homo sapiens, CollecTRI

Content: signed transcription factor to target gene interactions collected from curated and text-mined resources

Activated targets (13):
- UCP3 (uncoupling protein 3): GOA; PMID 24161931
- MYH6 (myosin heavy chain 6): ExTRI, GEREDB; PMID 11994297, 15485823
- PDK4 (pyruvate dehydrogenase kinase 4): GOA; PMID 24161931
- ABRA (actin binding Rho activating protein): GOA; PMID 24161931
- IL6 (interleukin 6): GEREDB; PMID 19678539
- SHH (sonic hedgehog signaling molecule): ExTRI, GEREDB, NTNU curated; PMID 12070084, 16717186, 20386744, 20826535, 22438573
- NPPB (natriuretic peptide B): GEREDB; PMID 11994297
- DBH (dopamine beta-hydroxylase): ExTRI, TRRUST; PMID 14512028, 16280598, 16943277
- NPPA (natriuretic peptide A): ExTRI, TRRUST; PMID 11994297, 12392994, 15485823, 15486975
- ID1 (inhibitor of DNA binding 1): GOA; PMID 24161931
- PHOX2A (paired like homeobox 2A): GEREDB, TRRUST; PMID 14506227, 16280598
- POSTN (periostin): GOA; PMID 24161931
- GJA5 (gap junction protein alpha 5): GEREDB; PMID 16530167

Repressed targets (11):
- EIF2S3 (eukaryotic translation initiation factor 2 subunit gamma): GOA; PMID 24161931
- COL2A1 (collagen type II alpha 1 chain): GEREDB; PMID 19932774
- SLC18A3 (solute carrier family 18 member A3): GEREDB; PMID 19254708
- ACAN (aggrecan): GEREDB; PMID 19932774
- UTY (ubiquitously transcribed tetratricopeptide repeat containing, Y-linked): GOA; PMID 24161931
- CHAT (choline O-acetyltransferase): GEREDB; PMID 19254708
- BMP7 (bone morphogenetic protein 7): GOA; PMID 24161931
- GNAI1 (G protein subunit alpha i1): GOA; PMID 24161931
- SLIT3 (slit guidance ligand 3): GOA; PMID 24161931
- SOX9 (SRY-box transcription factor 9): GEREDB; PMID 19932774
- GLI3 (GLI family zinc finger 3): Pavlidis2021; PMID 11850405

Targets with no sign in the literature, counted as activated by default (17):
- BMP2 (bone morphogenetic protein 2): ExTRI; PMID 18407260
- BMP4 (bone morphogenetic protein 4): ExTRI; PMID 18407260
- COPS5 (COP9 signalosome subunit 5): ExTRI; PMID 15139020
- EMX2 (empty spiracles homeobox 2): ExTRI; PMID 18407260
- FBN1 (fibrillin 1): ExTRI; PMID 18407260
- FN1 (fibronectin 1): ExTRI; PMID 20724450
- GATA4 (GATA binding protein 4): TRRUST; PMID 11994297
- HAND1 (heart and neural crest derivatives expressed 1): ExTRI; PMID 16280598
- HAND2 (heart and neural crest derivatives expressed 2): ExTRI; PMID 10952904
- MSX1 (msh homeobox 1): GEREDB; PMID 9671575
- NGFR (nerve growth factor receptor): ExTRI; PMID 10837146
- NRP1 (neuropilin 1): GEREDB; PMID 12613541
- PHOX2B (paired like homeobox 2B): ExTRI; PMID 16280598
- SFRP1 (secreted frizzled related protein 1): ExTRI; PMID 18407260
- TH (tyrosine hydroxylase): ExTRI; PMID 19254708
- TNFRSF1B (TNF receptor superfamily member 1B): ExTRI; PMID 10837146
- TSPOAP1 (TSPO associated protein 1): ExTRI; PMID 16145670
